MNXR200701: type III effector protein secretion

Reaction: a type III effector protein (MNXM1566661) [side 1] + H(+) (MNXM1) [side 2] + ADP (MNXM40333) [side 2] + phosphate (MNXM9) [side 2] = a type III effector protein (MNXM1566661) [side 2] + ATP (MNXM3) [side 2] + H2O (WATER) [side 2]
Mass and charge balanced. Transport between compartments.
Compounds:
- a type III effector protein (MNXM1566661; metacycM:a-type-III-effector-protein)
- H(+) (MNXM1; mnx:PROTON), H, charge 1, SMILES [H+]
- ADP (MNXM40333; chebi:456216), C10H12N5O10P2, charge -3, SMILES NC1=NC=NC2=C1N=CN2[C@@H]1O[C@H](COP(=O)([O-])OP(=O)([O-])[O-])[C@@H](O)[C@H]1O
- phosphate (MNXM9; chebi:43474), HO4P, charge -2, SMILES [H]OP(=O)([O-])[O-]
- ATP (MNXM3; chebi:30616), C10H12N5O13P3, charge -4, SMILES NC1=NC=NC2=C1N=CN2[C@@H]1O[C@H](COP(=O)([O-])OP(=O)([O-])OP(=O)([O-])[O-])[C@@H](O)[C@H]1O
- H2O (WATER; mnx:WATER), H2O, charge 0, SMILES [H]O[H]
EC numbers: 7.4.2.8 (protein-secreting ATPase)

The same reaction in each source database:
- MetaCyc TRANS-RXN-472 (type III effector protein secretion): a type III effector protein [inside] + ATP [inside] + H2O [inside] => a type III effector protein [outside] + ADP [inside] + phosphate [inside] + H+ [inside]
